SBML model, repository aurelien-naldi/preliminary-covid-modeling: IFN_26042020


Species
- IFNAR_complex: symbol csa1; levels 0-1; fixed
- IFNB1_IFNAR_complex: symbol csa3; levels 0-1
- IFNA1_IFNAR_complex: symbol csa2; levels 0-1
- STAT1/2_IRF9_complex: symbol csa4; levels 0-1
- ISRE_complex: symbol csa6; levels 0-1
- TLR_PAMP_complex: symbol csa7; levels 0-1
- IKK_complex: symbol csa13; levels 0-1
- JAK1_TYK2_complex: symbol csa9; levels 0-1
- MAPK8/14_complex: symbol csa8; levels 0-1
- NFKB_NFKBIA_complex: symbol csa18; levels 0-1
- TBK1_IKBKE_complex: symbol csa19; levels 0-1
- MYD88_TCAM1_complex: symbol csa20; levels 0-1
- p50_p65_complex: symbol csa22; levels 0-1
- AP-1_complex: symbol csa11; levels 0-1
- RIG1_MDA5_complex: symbol csa23; levels 0-1
- IFNB1_Extracellular Space: symbol sa3; levels 0-1; fixed
- IFNA1_Extracellular Space: symbol sa5; levels 0-1; fixed
- IFNB1_secreted molecules: symbol sa27; levels 0-1
- IFNA1_secreted molecules: symbol sa31; levels 0-1
- IFNB1_rna: symbol sa34; levels 0-1
- IFNA1_rna: symbol sa39; levels 0-1
- OAS1_rna: symbol sa45; levels 0-1
- EIF2AK_rna: symbol sa48; levels 0-1
- OAS1: symbol sa50; levels 0-1
- EIF2AK: symbol sa51; levels 0-1
- PAMP_simple_molecule: symbol sa52; levels 0-1; fixed
- TRAF6: symbol sa59; levels 0-1
- TBK1: symbol sa61; levels 0-1; fixed
- IRF9: symbol sa70; levels 0-1; fixed
- OAS2_rna: symbol sa74; levels 0-1
- OAS2: symbol sa76; levels 0-1
- OAS3_rna: symbol sa78; levels 0-1
- OAS3: symbol sa80; levels 0-1
- Innate immunity_phenotype: symbol sa81; levels 0-1
- TRAF3: symbol sa83; levels 0-1
- MAP3K7: symbol sa86; levels 0-1
- NFKBIA: symbol sa109; levels 0-1
- NFKB1_cytoplasm: symbol sa114; levels 0-1
- NFKB1_nucleus: symbol sa115; levels 0-1
- IKBKE: symbol sa116; levels 0-1
- IRF3: symbol sa122; levels 0-1
- PLpro (nsp3): symbol sa123; levels 0-1; fixed
- SARS PLPro: symbol sa125; levels 0-1; fixed
- SARS p6: symbol sa127; levels 0-1; fixed
- SARS nsp3 (SUD): symbol sa128; levels 0-1; fixed
- nsp 15 (SARS, 229E, MHV): symbol sa129; levels 0-1; fixed
- SARS E: symbol sa131; levels 0-1; fixed
- SARS nsp1, S, E, N, 3a, 7a: symbol sa132; levels 0-1; fixed
- MERS 4a, 4b: symbol sa133; levels 0-1; fixed
- SARS M: symbol sa134; levels 0-1; fixed
- SARS 3b, 8b, 8ab: symbol sa135; levels 0-1; fixed
- MERS 5: symbol sa136; levels 0-1; fixed
- MERS 4a: symbol sa137; levels 0-1; fixed
- MERS PLPro: symbol sa138; levels 0-1; fixed
- SARS 9b: symbol sa139; levels 0-1; fixed
- SARS N: symbol sa140; levels 0-1; fixed
- RALBP1: symbol sa144; levels 0-1
- RELA: symbol sa146; levels 0-1; fixed
- MAVS: symbol sa151; levels 0-1
- Viral RNA_simple_molecule: symbol sa161; levels 0-1
- MERS PLPRo: symbol sa163; levels 0-1; fixed

Logical rules
- IFNB1_IFNAR_complex: level 1 if sa3 = 1 and csa1 = 1; otherwise 0
   inputs: IFNB1_Extracellular Space (activates), IFNAR_complex (activates)
   PMID 31226023
- IFNA1_IFNAR_complex: level 1 if sa5 = 1 and csa1 = 1; otherwise 0
   inputs: IFNA1_Extracellular Space (activates), IFNAR_complex (activates)
   PMID 31226023
   PMID 24362405 IFNα and IFNβ bind a heterodimeric transmembrane receptor termed the IFNα receptor IFNAR which is composed of IFNAR1 and IFNAR2 subunits
- STAT1/2_IRF9_complex: level 1 if csa9 = 1 and sa127 = 0; otherwise 0
   inputs: JAK1_TYK2_complex (activates), SARS p6 (inhibits)
   PMID 31226023
- ISRE_complex: level 1 if csa4 = 1; otherwise 0
   inputs: STAT1/2_IRF9_complex (activates)
   PMID 31226023
- TLR_PAMP_complex: level 1 if sa52 = 1; otherwise 0
   inputs: PAMP_simple_molecule (activates)
- IKK_complex: level 1 if (sa59 = 1 or sa144 = 1) and sa134 = 0; otherwise 0
   inputs: TRAF6 (activates), RALBP1 (activates), SARS M (inhibits)
- JAK1_TYK2_complex: level 1 if csa2 = 1 or csa3 = 1; otherwise 0
   inputs: IFNA1_IFNAR_complex (activates), IFNB1_IFNAR_complex (activates)
   PMID 31226023
- MAPK8/14_complex: level 1 if sa61 = 1 or sa86 = 1; otherwise 0
   inputs: TBK1 (activates), MAP3K7 (activates)
- NFKB_NFKBIA_complex: level 1 if sa132 = 1 and csa13 = 0 and sa133 = 0 and sa163 = 0; otherwise 0
   inputs: IKK_complex (inhibits), SARS nsp1, S, E, N, 3a, 7a (activates), MERS 4a, 4b (inhibits), MERS PLPRo (inhibits)
- TBK1_IKBKE_complex: level 1 if (sa83 = 1 or sa151 = 1) and sa116 = 1 and sa61 = 1 and sa125 = 0; otherwise 0
   inputs: IKBKE (activates), TBK1 (activates), SARS PLPro (inhibits), TRAF3 (activates), MAVS (activates)
- MYD88_TCAM1_complex: level 1 if csa7 = 1; otherwise 0
   inputs: TLR_PAMP_complex (activates)
- p50_p65_complex: level 1 if sa146 = 1 and sa114 = 1; otherwise 0
   inputs: RELA (activates), NFKB1_cytoplasm (activates)
- AP-1_complex: level 1 if csa8 = 1 or sa131 = 1; otherwise 0
   inputs: MAPK8/14_complex (activates), SARS E (activates)
- RIG1_MDA5_complex: level 1 if sa161 = 1 and sa129 = 0 and sa138 = 0 and sa140 = 0 and sa134 = 0; otherwise 0
   inputs: Viral RNA_simple_molecule (activates), nsp 15 (SARS, 229E, MHV) (inhibits), MERS PLPro (inhibits), SARS N (inhibits), SARS M (inhibits)
- IFNB1_secreted molecules: level 1 if sa34 = 1; otherwise 0
   inputs: IFNB1_rna (activates)
- IFNA1_secreted molecules: level 1 if sa39 = 1; otherwise 0
   inputs: IFNA1_rna (activates)
- IFNB1_rna: level 1 if csa11 = 1 and sa115 = 1 and csa22 = 1; otherwise 0
   inputs: AP-1_complex (activates), NFKB1_nucleus (activates), p50_p65_complex (activates)
- IFNA1_rna: level 1 if csa11 = 1 and sa115 = 1 and csa22 = 1; otherwise 0
   inputs: AP-1_complex (activates), NFKB1_nucleus (activates), p50_p65_complex (activates)
- OAS1_rna: level 1 if csa6 = 1 and sa122 = 1; otherwise 0
   inputs: ISRE_complex (activates), IRF3 (activates)
- EIF2AK_rna: level 1 if csa6 = 1; otherwise 0
   inputs: ISRE_complex (activates)
- OAS1: level 1 if sa45 = 1 or sa129 = 0; otherwise 0
   inputs: OAS1_rna (activates), nsp 15 (SARS, 229E, MHV) (inhibits)
- EIF2AK: level 1 if sa48 = 1 or sa129 = 0; otherwise 0
   inputs: EIF2AK_rna (activates), nsp 15 (SARS, 229E, MHV) (inhibits)
- TRAF6: level 1 if csa20 = 1 and sa123 = 0 and sa125 = 0; otherwise 0
   inputs: MYD88_TCAM1_complex (activates), PLpro (nsp3) (inhibits), SARS PLPro (inhibits)
   PMID 31226023
- OAS2_rna: level 1 if csa6 = 1 and sa122 = 1; otherwise 0
   inputs: ISRE_complex (activates), IRF3 (activates)
- OAS2: level 1 if sa74 = 1 or sa129 = 0; otherwise 0
   inputs: OAS2_rna (activates), nsp 15 (SARS, 229E, MHV) (inhibits)
   PMID 31226023
- OAS3_rna: level 1 if csa6 = 1; otherwise 0
   inputs: ISRE_complex (activates)
- OAS3: level 1 if sa78 = 1 or sa129 = 0; otherwise 0
   inputs: OAS3_rna (activates), nsp 15 (SARS, 229E, MHV) (inhibits)
- Innate immunity_phenotype: level 1 if sa80 = 1 or sa76 = 1 or sa50 = 1 or sa51 = 1 or sa128 = 1; otherwise 0
   inputs: OAS3 (activates), OAS2 (activates), OAS1 (activates), EIF2AK (activates), SARS nsp3 (SUD) (activates)
   PMID 31226023, PMID 31226023
- TRAF3: level 1 if csa20 = 1 and sa123 = 0 and sa125 = 0; otherwise 0
   inputs: MYD88_TCAM1_complex (activates), PLpro (nsp3) (inhibits), SARS PLPro (inhibits)
- MAP3K7: level 1 if sa59 = 1; otherwise 0
   inputs: TRAF6 (activates)
- NFKBIA: level 1 if csa18 = 1; otherwise 0
   inputs: NFKB_NFKBIA_complex (activates)
- NFKB1_cytoplasm: level 1 if csa18 = 1; otherwise 0
   inputs: NFKB_NFKBIA_complex (activates)
- NFKB1_nucleus: level 1 if sa114 = 1; otherwise 0
   inputs: NFKB1_cytoplasm (activates)
- IKBKE: level 1 if sa123 = 0; otherwise 0
   inputs: PLpro (nsp3) (inhibits)
- IRF3: level 1 if csa19 = 1 and sa123 = 0 and sa135 = 0 and sa136 = 0 and sa133 = 0 and sa125 = 0 and sa140 = 0; otherwise 0
   inputs: TBK1_IKBKE_complex (activates), PLpro (nsp3) (inhibits), SARS 3b, 8b, 8ab (inhibits), MERS 5 (inhibits), MERS 4a, 4b (inhibits), SARS PLPro (inhibits), SARS N (inhibits)
- RALBP1: level 1 if csa20 = 1 or sa151 = 1; otherwise 0
   inputs: MYD88_TCAM1_complex (activates), MAVS (activates)
- MAVS: level 1 if csa23 = 1 and sa139 = 0; otherwise 0
   inputs: RIG1_MDA5_complex (activates), SARS 9b (inhibits)
- Viral RNA_simple_molecule: level 1 if sa137 = 0; otherwise 0
   inputs: MERS 4a (inhibits)